Ankrah2021 - Genome scale metabolic model of Drosophila gut microbe Lactobacillus plantarum (BioModels MODEL2002040006): Cysteine biosynthesis
Organism: Lactiplantibacillus plantarum
3 reactions and 4 genes.

1. Serine O-acetyltransferase, EC 2.3.1.30
   Acetyl-CoA + L-Serine ⇌ O-Acetyl-L-serine + Coenzyme A  (cytoplasm)
   Genes: LpDm1_2198

2. Cysteine synthase, EC 2.5.1.47, 2.5.1.65
   O-Acetyl-L-serine + Hydrogen sulfide → Acetate + L-Cysteine + H+  (cytoplasm)
   Genes: LpDm1_2196

3. Cystathionine g lyase, EC 4.4.1.1
   L-Cystathionine + H2O → 2-Oxobutanoate + L-Cysteine + Ammonium  (cytoplasm)
   Genes: LpDm1_2197 or LpDm1_1024

Genes: LpDm1_2198, LpDm1_2196, LpDm1_2197, LpDm1_1024